pyrachlostrobin
Xenopus laevis, Comparative Toxicogenomics Database, MeSH C513428

Interactions in context:
- pyrachlostrobin inhibits the reaction [[6-fluorotestosterone co-treated with Norgestrel] binds to and results in increased activity of AR.L protein] (PMID 33049310)
- pyrachlostrobin binds to and results in increased activity of THRA.L protein (PMID 33049310)
